Target family: NOD-like receptor family
Class: catalytic receptor

Members:
- nucleotide binding oligomerization domain containing 1: NOD1 (nucleotide binding oligomerization domain containing 1)
- nucleotide binding oligomerization domain containing 2: NOD2 (nucleotide binding oligomerization domain containing 2)
- NLRC3: NLRC3 (NLR family CARD domain containing 3)
- NLRC4: NLRC4 (NLR family CARD domain containing 4)
- NLRC5: NLRC5 (NLR family CARD domain containing 5)
- NLRX1: NLRX1 (NLR family member X1)
- CIITA: CIITA (class II major histocompatibility complex transactivator)
- NLRP1: NLRP1 (NLR family pyrin domain containing 1)
- NLRP2: NLRP2 (NLR family pyrin domain containing 2)
- NLRP3: NLRP3 (NLR family pyrin domain containing 3)
- NLRP4: NLRP4 (NLR family pyrin domain containing 4)
- NLRP5: NLRP5 (NLR family pyrin domain containing 5)
- NLRP6: NLRP6 (NLR family pyrin domain containing 6)
- NLRP7: NLRP7 (NLR family pyrin domain containing 7)
- NLRP8: NLRP8 (NLR family pyrin domain containing 8)
- NLRP9: NLRP9 (NLR family pyrin domain containing 9)
- NLRP10: NLRP10 (NLR family pyrin domain containing 10)
- NLRP11: NLRP11 (NLR family pyrin domain containing 11)
- NLRP12: NLRP12 (NLR family pyrin domain containing 12)
- NLRP13: NLRP13 (NLR family pyrin domain containing 13)
- NLRP14: NLRP14 (NLR family pyrin domain containing 14)